One subsystem of iRC1080, a genome-scale metabolic model of Chlamydomonas reinhardtii: 3 reactions and 3 genes.

1. Dihydrouracil dehydrogenase (NADP), EC 1.3.1.2
   5,6-dihydrouracil + NADP+ <=> H+ + NADPH + Uracil  (cytosol)
   Genes: CRv4_Au5_s13_g4640_t1

2. Dihydropyrimidinase, EC 3.5.2.2
   5,6-dihydrouracil + H2O <=> N-Carbamoyl-beta-alanine  (cytosol)
   Genes: CRv4_Au5_s2_g8740_t1

3. Beta-ureidopropionase, EC 3.5.1.6
   N-Carbamoyl-beta-alanine + H2O + H+ => Beta-Alanine + CO2 + Ammonium  (cytosol)
   Genes: CRv4_Au5_s1_g1425_t1

Subsystem: beta-Alanine metabolism;Pyrimidine metabolism